One subsystem of OptFlux repository model iCyj826, a genome-scale metabolic model of an organism that the file does not name: 19 reactions and 6 genes.
The model file names no subsystems; reactions are grouped by the subsystem or pathway that their identifiers have in BiGG, VMH, KEGG or MetaCyc, so a group may be only a fragment of its pathway.

1. Trichloroethanol:NAD+ oxidoreductase, EC 1.1.1.1
   NADH + H+ + Chloral hydrate => H2O + NAD + Trichloroethanol  (cytosol)
   Genes: (Cyan7822_1604) and (Cyan7822_3475)

2. 2,2-Dichloroacetaldehyde:glutathione R-transferase, EC 2.5.1.18
   S-(2,2-Dichloro-1-hydroxy)ethyl glutathione => GSH + 2,2-Dichloroacetaldehyde  (cytosol)
   Genes: (Cyan7822_0556 or Cyan7822_2437) and (Cyan7822_2809) and (Cyan7822_5085)

3. 2-Bromoacetaldehyde:glutathione R-transferase, EC 2.5.1.18
   GSH + 2-Bromoacetaldehyde <=> H+ + HBr + S-(Formylmethyl)glutathione  (cytosol)
   Genes: (Cyan7822_0556 or Cyan7822_2437) and (Cyan7822_2809) and (Cyan7822_5085)

4. 1,2-Dibromoethane:glutathione R-transferase, EC 2.5.1.18
   GSH + 1,2-Dibromoethane <=> H+ + 2 HBr + Glutathione episulfonium ion  (cytosol)
   Genes: (Cyan7822_0556 or Cyan7822_2437) and (Cyan7822_2809) and (Cyan7822_5085)

5. Trichloroethene:glutathione R-transferase, EC 2.5.1.18
   GSH + TCE <=> H+ + Cl- + DCVG  (cytosol)
   Genes: (Cyan7822_0556 or Cyan7822_2437) and (Cyan7822_2809) and (Cyan7822_5085)

6. Chloroacetyl chloride:glutathione R-transferase, EC 2.5.1.18
   GSH + Chloroacetyl chloride <=> H+ + Cl- + S-(2-Chloroacetyl)glutathione  (cytosol)
   Genes: (Cyan7822_0556 or Cyan7822_2437) and (Cyan7822_2809) and (Cyan7822_5085)

7. 1,1-Dichloroethylene epoxide:glutathione R-transferase, EC 2.5.1.18
   GSH + 2,2-Dichlorooxirane <=> H+ + Cl- + 2-(S-Glutathionyl)acetyl chloride  (cytosol)
   Genes: (Cyan7822_0556 or Cyan7822_2437) and (Cyan7822_2809) and (Cyan7822_5085)

8. 2-(S-Glutathionyl)acetyl chloride:glutathione R-transferase, EC 2.5.1.18
   GSH + 2-(S-Glutathionyl)acetyl chloride <=> H+ + Cl- + 2-(S-Glutathionyl)acetyl glutathione  (cytosol)
   Genes: (Cyan7822_0556 or Cyan7822_2437) and (Cyan7822_2809) and (Cyan7822_5085)

9. Benzo[a]pyrene-7,8-diol:glutathione R-transferase, EC 2.5.1.18
   GSH + Benzo[a]pyrene-7,8-diol <=> H2O + 7,8-Dihydro-7-hydroxy-8-S-glutathionyl-benzo[a]pyrene  (cytosol)
   Genes: (Cyan7822_0556 or Cyan7822_2437) and (Cyan7822_2809) and (Cyan7822_5085)

10. Benzo[a]pyrene-4,5-oxide:glutathione R-transferase, EC 2.5.1.18
   GSH + Benzo[a]pyrene-4,5-oxide <=> 4,5-Dihydro-4-hydroxy-5-S-glutathionyl-benzo[a]pyrene  (cytosol)
   Genes: (Cyan7822_0556 or Cyan7822_2437) and (Cyan7822_2809) and (Cyan7822_5085)

11. Bromobenzene-2,3-oxide:glutathione R-transferase, EC 2.5.1.18
   GSH + Bromobenzene-2,3-oxide <=> 2,3-Dihydro-2-S-glutathionyl-3-hydroxy bromobenzene  (cytosol)
   Genes: (Cyan7822_0556 or Cyan7822_2437) and (Cyan7822_2809) and (Cyan7822_5085)

12. Bromobenzene-3,4-oxide:glutathione R-transferase, EC 2.5.1.18
   GSH + Bromobenzene-3,4-oxide <=> 3,4-Dihydro-3-hydroxy-4-S-glutathionyl bromobenzene  (cytosol)
   Genes: (Cyan7822_0556 or Cyan7822_2437) and (Cyan7822_2809) and (Cyan7822_5085)

13. 1-Nitronaphthalene-5,6-oxide:glutathione R-transferase, EC 2.5.1.18
   GSH + 1-Nitronaphthalene-5,6-oxide <=> 1-Nitro-5-glutathionyl-6-hydroxy-5,6-dihydronaphthalene  (cytosol)
   Genes: (Cyan7822_0556 or Cyan7822_2437) and (Cyan7822_2809) and (Cyan7822_5085)

14. 1-Nitronaphthalene-5,6-oxide:glutathione R-transferase, EC 2.5.1.18
   GSH + 1-Nitronaphthalene-5,6-oxide <=> 1-Nitro-5-hydroxy-6-glutathionyl-5,6-dihydronaphthalene  (cytosol)
   Genes: (Cyan7822_0556 or Cyan7822_2437) and (Cyan7822_2809) and (Cyan7822_5085)

15. 1-Nitronaphthalene-7,8-oxide:glutathione R-transferase, EC 2.5.1.18
   GSH + 1-Nitronaphthalene-7,8-oxide <=> 1-Nitro-7-glutathionyl-8-hydroxy-7,8-dihydronaphthalene  (cytosol)
   Genes: (Cyan7822_0556 or Cyan7822_2437) and (Cyan7822_2809) and (Cyan7822_5085)

16. 1-Nitronaphthalene-7,8-oxide:glutathione R-transferase, EC 2.5.1.18
   GSH + 1-Nitronaphthalene-7,8-oxide <=> 1-Nitro-7-hydroxy-8-glutathionyl-7,8-dihydronaphthalene  (cytosol)
   Genes: (Cyan7822_0556 or Cyan7822_2437) and (Cyan7822_2809) and (Cyan7822_5085)

17. RX:glutathione R-transferase, EC 2.5.1.18
   GSH + (1S,2R)-Naphthalene epoxide <=> (1S)-Hydroxy-(2S)-glutathionyl-1,2-dihydronaphthalene  (cytosol)
   Genes: (Cyan7822_0556 or Cyan7822_2437) and (Cyan7822_2809) and (Cyan7822_5085)

18. RX:glutathione R-transferase, EC 2.5.1.18
   GSH + (1S,2R)-Naphthalene epoxide <=> (1R)-Glutathionyl-(2R)-hydroxy-1,2-dihydronaphthalene  (cytosol)
   Genes: (Cyan7822_0556 or Cyan7822_2437) and (Cyan7822_2809) and (Cyan7822_5085)

19. RX:glutathione R-transferase, EC 2.5.1.18
   GSH + (1R,2S)-Naphthalene epoxide <=> (1R)-Hydroxy-(2R)-glutathionyl-1,2-dihydronaphthalene  (cytosol)
   Genes: (Cyan7822_0556 or Cyan7822_2437) and (Cyan7822_2809) and (Cyan7822_5085)

Subsystem: Metabolism of xenobiotics by cytochrome P450